DEF6: innate immunity interactions
Curated in InnateDB. Organism: Homo sapiens.

APP physically associates with DEF6 (physical association). protein array, PMID 21832049